ZMYM2: innate immunity interactions
Curated in InnateDB. Organism: Homo sapiens.

CEBPE interacts with ZMYM2 (physical association). two hybrid, PMID 15588942
EED interacts with ZMYM2 (physical association). anti bait coimmunoprecipitation, epithelial cell, prostate gland, PMID 24457600; affinity chromatography technology, PMID 24457600
ZMYM2 interacts with ELAVL1 (physical association; ZMYM2 rna). anti bait coimmunoprecipitation, epithelial cell, cervical cancer cell line, PMID 19322201